Pyruvate metabolism in Rothia mucilaginosa ATCC 25296
Subsystem of iRM23NL: Genome-scale metabolic model of Rothia mucilaginosa DSM20746 (BioModels MODEL2310240001), a genome-scale metabolic model of Rothia mucilaginosa ATCC 25296. It holds 14 reactions and 9 genes.

1. Acetate kinase (ACKr), EC 2.7.2.1, 2.7.2.15
   Acetate + ATP ⇌ Acetyl phosphate + ADP  (cytosol)
   Genes: ROTMU0001_RS01130

2. Alcohol dehydrogenase (ethanol) (ALCD2x), EC 1.1.1.1, 1.1.1.71
   Ethanol + NAD+ ⇌ Acetaldehyde + H+ + NADH  (cytosol)
   Genes: adhP

3. Alcohol dehydrogenase (ethanol, NADP) (ALCD2y), EC 1.1.1.1, 1.1.1.184, 1.1.1.2, 1.1.1.21, 1.1.1.71
   Ethanol + NADP+ ⇌ Acetaldehyde + H+ + NADPH  (cytosol)
   Genes: ROTMU0001_RS03010

4. (S)-Malate:(acceptor) oxidoreductase (DMALRED), EC 1.1.5.4
   FAD + L-Malate → FADH2 + Oxaloacetate  (cytosol)
   Genes: ROTMU0001_RS05815

5. Malate dehydrogenase (MDH), EC 1.1.1.299, 1.1.1.37
   L-Malate + NAD+ ⇌ H+ + NADH + Oxaloacetate  (cytosol)
   Genes: ROTMU0001_RS07830 or cas3g

6. Hydroxyacylglutathione hydrolase (GLYOX), EC 3.1.2.6
   H2O + (R)-S-Lactoylglutathione → Reduced glutathione + H+ + D-Lactate  (cytosol)
   Genes: ROTMU0001_RS05795

7. Glyoxalase I; Ni-dependent (GLYOX_1), EC 4.4.1.5
   (R)-S-Lactoylglutathione ⇌ Reduced glutathione + Methylglyoxal  (cytosol)

8. Lactate racemase (LacR), EC 5.1.2.1
   L-Lactate ⇌ D-Lactate  (cytosol)

9. L-lactate dehydrogenase (LDH_L), EC 1.1.1.27
   L-Lactate + NAD+ ⇌ H+ + NADH + Pyruvate  (cytosol)
   Genes: ROTMU0001_RS07830

10. Pyruvate carboxylase (PC), EC 6.4.1.1
   ATP + Bicarbonate + Pyruvate → ADP + H+ + Oxaloacetate + Phosphate  (cytosol)

11. Pyruvate formate lyase (PFL), EC 2.3.1.54
   CoA + Pyruvate → Acetyl-CoA + Formate  (cytosol)

12. Acetyl-CoA carboxylase (ACCOAC), EC 6.4.1.2
   Acetyl-CoA + ATP + Bicarbonate → ADP + H+ + Malonyl CoA + Phosphate  (cytosol)

13. 2-isopropylmalate synthase (IPPS), EC 2.3.3.13
   3-Methyl-2-oxobutanoate + Acetyl-CoA + H2O → 3-Carboxy-3-hydroxy-4-methylpentanoate + CoA + H+  (cytosol)
   Genes: leuA

14. Pyruvate kinase (PYK), EC 2.7.1.40
   ADP + H+ + Phosphoenolpyruvate → ATP + Pyruvate  (cytosol)
   Genes: fabF